Curated chemical-gene interactions, Comparative Toxicogenomics Database
Organism: Homo sapiens

The compound results in increased expression of mRNA:
- BAX, TP53 (PMID 29842889)

The compound results in decreased expression of mRNA:
- BCL2 (PMID 29842889)

Effects on cell and tissue processes:
- the compound results in increased glutathione metabolic process, in Hep G2 Cells (PMID 29842889)
- [the compound results in increased glutathione metabolic process] which results in decreased abundance of Glutathione, in Hep G2 Cells (PMID 29842889)
- the compound results in increased lipid oxidation, in Hep G2 Cells (PMID 29842889)
- [the compound results in increased lipid oxidation] which results in increased abundance of Malondialdehyde, in Hep G2 Cells (PMID 29842889)
- the compound results in increased negative regulation of cell population proliferation, in Hep G2 Cells (PMID 29842889)
- the compound results in increased negative regulation of G2/M transition of mitotic cell cycle, in Hep G2 Cells (PMID 29842889)
- the compound results in increased negative regulation of superoxide dismutase activity, in Hep G2 Cells (PMID 29842889)
- the compound results in increased positive regulation of apoptotic process, in Hep G2 Cells (PMID 29842889)

Compound: 1-hexadecyl-3-methylimidazolium chloride (MeSH C540044)
